Automatic matches of the figure's words to Homo sapiens gene names (unchecked): MICAL1, CTNNB1, CDK4

Caption: A model for the role of MICAL1 in breast cancer cell proliferation. MICAL1 promotes proliferation by promoting CDK4 and cyclin D expressions via ROS‐sensitive PI3K/Akt/ERK signalling
Paper: MICAL1 facilitates breast cancer cell proliferation via ROS‐sensitive ERK/cyclin D pathway. Wenjie Deng, et al. J Cell Mol Med. 2018 Jun;22(6):3108-3118. PMC5980113, F6
Pathway figure: Role of MICAL1 in breast cancer cell proliferation
